mTOR Signaling in Cardiac Physiology and Disease
mTOR Signaling in Cardiac Physiology and Disease. Sebastiano Sciarretta, et al. Circ Res. ;114(3):549-564. PMC3995130, F4

mTOR activation promotes pathological hypertrophy during pressure overload. However, mTOR kinase is also required for physiological mechanisms that are necessary for cardiac adaptation to cardiac overload. The pharmacological modulators of mTOR and the animal models with genetic modifications of the components of the mTOR signaling pathway that have been used in the studies focused on the role of mTOR in cardiac hypertrophy are displayed.
